Regulated entity: C3 convertase complex
Type: complex
Organism: Homo sapiens
Identifier: SIGNOR-C310
Members: C2, C4A, C4B

Curated causal relations that act on it:
- C2 (Complement C2) is a component of C3 convertase complex (complex); regulator modified by cleavage:Arg243.
  Evidence (PMID 17204478; in vitro; complement C2a fragment: PRO_0000027612): However, following cleavage of C4, C2 binds tightly to C4b to form the C4b2 complex
- C4A (Complement C4-A) is a component of C3 convertase complex (complex); regulator modified by cleavage:Arg756;Gly1446.
  Evidence (PMID 17204478; in vitro; complement C4b fragment: PRO_0000005970): However, following cleavage of C4, C2 binds tightly to C4b to form the C4b2 complex
- C4B (Complement C4-B) is a component of C3 convertase complex (complex); regulator modified by cleavage:Arg756;Gly1446.
  Evidence (PMID 17204478; in vitro; complement C4b fragment:PRO_0000042703): However, following cleavage of C4, C2 binds tightly to C4b to form the C4b2 complex